Role of the farnesoid X receptor (FXR) and bile acids
PMC7354282

Possible Homo sapiens genes, matched automatically to the figure's text: CP, NR1H4, APOC2, TP53, APOE, ATR, RBP4, CLU, APOA2, EGFR, APC, APOC1, APOA1, APOB, APOH
